lipopolysaccharide, Escherichia coli O111 B4
Oncorhynchus mykiss, Comparative Toxicogenomics Database, MeSH C440499

Lipopolysaccharide, Escherichia coli O111 B4 results in increased expression of mRNA:
- IL10, IL1B, TNF (PMID 33542403)

Interactions in context:
- bisphenol A promotes the reaction [lipopolysaccharide, Escherichia coli O111 B4 results in increased expression of IL10 mRNA] (PMID 33542403)
- Dexamethasone inhibits the reaction [lipopolysaccharide, Escherichia coli O111 B4 results in increased expression of IL10 mRNA] (PMID 33542403)
- Benzo(a)pyrene inhibits the reaction [lipopolysaccharide, Escherichia coli O111 B4 results in increased expression of IL1B mRNA] (PMID 33542403)
- Dexamethasone inhibits the reaction [lipopolysaccharide, Escherichia coli O111 B4 results in increased expression of IL1B mRNA] (PMID 33542403)
- Ethinyl Estradiol inhibits the reaction [lipopolysaccharide, Escherichia coli O111 B4 results in increased expression of IL1B mRNA] (PMID 33542403)
- Ethylene Glycol inhibits the reaction [lipopolysaccharide, Escherichia coli O111 B4 results in increased expression of IL1B mRNA] (PMID 33542403)
- Dexamethasone inhibits the reaction [lipopolysaccharide, Escherichia coli O111 B4 results in increased expression of TNF mRNA] (PMID 33542403)

Effects on cell and tissue processes:
- Benzo(a)pyrene inhibits the reaction [[lipopolysaccharide, Escherichia coli O111 B4 results in increased leukocyte activation] which results in increased expression of IL1B mRNA], in Head Kidney, Leukocytes (PMID 33542403)
- Benzo(a)pyrene promotes the reaction [[[lipopolysaccharide, Escherichia coli O111 B4 results in increased leukocyte activation] which results in increased reactive oxygen species metabolic process] which results in increased abundance of Reactive Oxygen Species], in Head Kidney, Leukocytes (PMID 33542403)
- bisphenol A inhibits the reaction [[lipopolysaccharide, Escherichia coli O111 B4 results in increased leukocyte activation] which results in increased phagocytosis], in Head Kidney, Leukocytes (PMID 33542403)
- bisphenol A promotes the reaction [[lipopolysaccharide, Escherichia coli O111 B4 results in increased leukocyte activation] which results in increased expression of IL10 mRNA], in Head Kidney, Leukocytes (PMID 33542403)
- bisphenol A promotes the reaction [[[lipopolysaccharide, Escherichia coli O111 B4 results in increased leukocyte activation] which results in increased reactive oxygen species metabolic process] which results in increased abundance of Reactive Oxygen Species], in Head Kidney, Leukocytes (PMID 33542403)
- Butanols inhibits the reaction [[lipopolysaccharide, Escherichia coli O111 B4 results in increased leukocyte activation] which results in increased phagocytosis], in Head Kidney, Leukocytes (PMID 33542403)
- Butanols inhibits the reaction [[[lipopolysaccharide, Escherichia coli O111 B4 results in increased leukocyte activation] which results in increased reactive oxygen species metabolic process] which results in increased abundance of Reactive Oxygen Species], in Head Kidney, Leukocytes (PMID 33542403)
- Dexamethasone inhibits the reaction [[lipopolysaccharide, Escherichia coli O111 B4 results in increased leukocyte activation] which results in increased expression of IL10 mRNA], in Head Kidney, Leukocytes (PMID 33542403)
- Dexamethasone inhibits the reaction [[lipopolysaccharide, Escherichia coli O111 B4 results in increased leukocyte activation] which results in increased expression of IL1B mRNA], in Head Kidney, Leukocytes (PMID 33542403)
- Dexamethasone inhibits the reaction [[lipopolysaccharide, Escherichia coli O111 B4 results in increased leukocyte activation] which results in increased expression of TNF mRNA], in Head Kidney, Leukocytes (PMID 33542403)
- Dexamethasone inhibits the reaction [[lipopolysaccharide, Escherichia coli O111 B4 results in increased leukocyte activation] which results in increased phagocytosis], in Head Kidney, Leukocytes (PMID 33542403)
- Dexamethasone inhibits the reaction [[[lipopolysaccharide, Escherichia coli O111 B4 results in increased leukocyte activation] which results in increased reactive oxygen species metabolic process] which results in increased abundance of Reactive Oxygen Species], in Head Kidney, Leukocytes (PMID 33542403)
- Ethinyl Estradiol inhibits the reaction [[lipopolysaccharide, Escherichia coli O111 B4 results in increased leukocyte activation] which results in increased expression of IL1B mRNA], in Head Kidney, Leukocytes (PMID 33542403)
- Ethinyl Estradiol inhibits the reaction [[lipopolysaccharide, Escherichia coli O111 B4 results in increased leukocyte activation] which results in increased phagocytosis], in Head Kidney, Leukocytes (PMID 33542403)
- Ethinyl Estradiol inhibits the reaction [[[lipopolysaccharide, Escherichia coli O111 B4 results in increased leukocyte activation] which results in increased reactive oxygen species metabolic process] which results in increased abundance of Reactive Oxygen Species], in Head Kidney, Leukocytes (PMID 33542403)
- Ethylene Glycol inhibits the reaction [[lipopolysaccharide, Escherichia coli O111 B4 results in increased leukocyte activation] which results in increased expression of IL1B mRNA], in Head Kidney, Leukocytes (PMID 33542403)
- Ethylene Glycol inhibits the reaction [[[lipopolysaccharide, Escherichia coli O111 B4 results in increased leukocyte activation] which results in increased reactive oxygen species metabolic process] which results in increased abundance of Reactive Oxygen Species], in Head Kidney, Leukocytes (PMID 33542403)
- Ethylene Glycol promotes the reaction [[lipopolysaccharide, Escherichia coli O111 B4 results in increased leukocyte activation] which results in increased phagocytosis], in Head Kidney, Leukocytes (PMID 33542403)
- lipopolysaccharide, Escherichia coli O111 B4 results in increased leukocyte activation, in Head Kidney, Leukocytes (PMID 33542403)
- [lipopolysaccharide, Escherichia coli O111 B4 results in increased leukocyte activation] which results in increased expression of IL10 mRNA, in Head Kidney, Leukocytes (PMID 33542403)
- [lipopolysaccharide, Escherichia coli O111 B4 results in increased leukocyte activation] which results in increased expression of IL1B mRNA, in Head Kidney, Leukocytes (PMID 33542403)
- [lipopolysaccharide, Escherichia coli O111 B4 results in increased leukocyte activation] which results in increased expression of TNF mRNA, in Head Kidney, Leukocytes (PMID 33542403)
- [lipopolysaccharide, Escherichia coli O111 B4 results in increased leukocyte activation] which results in increased phagocytosis, in Head Kidney, Leukocytes (PMID 33542403)
- [lipopolysaccharide, Escherichia coli O111 B4 results in increased leukocyte activation] which results in increased reactive oxygen species metabolic process, in Head Kidney, Leukocytes (PMID 33542403)
- [[lipopolysaccharide, Escherichia coli O111 B4 results in increased leukocyte activation] which results in increased reactive oxygen species metabolic process] which results in increased abundance of Reactive Oxygen Species, in Head Kidney, Leukocytes (PMID 33542403)
